Calvin cycle in Trichodesmium erythraeum (strain IMS101)

Class: Carbohydrate biosynthesis

Member: D-fructose 1,6-bisphosphatase class 2/sedoheptulose 1,7-bisphosphatase, gene Tery_0948, UniProt Q117I5, EC 3.1.3.11, 3.1.3.37
  beta-D-fructose 1,6-bisphosphate + H2O = beta-D-fructose 6-phosphate + phosphate [RHEA:11064]
  D-sedoheptulose 1,7-bisphosphate + H2O = D-sedoheptulose 7-phosphate + phosphate [RHEA:17461]
  Cofactors: Mn(2+)
  Function: Catalyzes the hydrolysis of fructose 1,6-bisphosphate (Fru 1,6-P2) and sedoheptulose 1,7-bisphosphate (Sed 1,7-P2) to fructose 6-phosphate and sedoheptulose 7-phosphate, respectively.
Member: Fructose-1,6-bisphosphatase class 1, gene fbp (Tery_0682), UniProt Q118F5, EC 3.1.3.11
  beta-D-fructose 1,6-bisphosphate + H2O = beta-D-fructose 6-phosphate + phosphate [RHEA:11064]
  Cofactors: Mg(2+)
  Location: Cytoplasm
  Evidence for the pathway: by sequence model
